OptFlux repository model iCM925: Lipopolysaccharide biosynthesis
Organism: an organism that the file does not name
1 reaction and 1 gene.

reaction | equation | compartment | EC | gene rule | PMID
UDP-3-O-(3-hydroxymyristoyl)glucosamine acyltransferase | 3hmrsACP + u3hga → ACP + h + u23ga | cytoplasm | 2.3.1.191 | Cbei_4709 | -